C1c-C2c:*-*:C1b+C2b+C6a-C1b+C2b+C6a; C5a-C2c:*-*:C2b+C6a+O5a-C2b+C6a+O1a
KEGG reaction class RC01141 (atom-type changes at the reaction centre, the different atoms and the matched atoms)

Substrate-product pairs
  5-Carboxy-2-oxohept-3-enedioate / 5-Carboxymethyl-2-hydroxymuconate

Reactions
  5-Carboxymethyl-2-hydroxymuconate <=> 5-Carboxy-2-oxohept-3-enedioate (R04379)

Pathways
  Tyrosine metabolism (rn00350)
  Metabolic pathways (rn01100)
  Microbial metabolism in diverse environments (rn01120)
  Degradation of aromatic compounds (rn01220)

Orthologs
  5-carboxymethyl-2-hydroxymuconate isomerase [EC:5.3.3.10] (K01826)
